MNXR178872: TRANS-RXNAVI-26524.ce.brachyexp.CPD-3783_CPD-3783

Reaction: PMF [side 1] + gamma-cyclodextrin [side 1] = PMF [side 2] + gamma-cyclodextrin [side 2]
Mass and charge balanced. Transport between compartments.
Compounds:
- PMF (MNXM01; mnx:PMF), H, charge 1, SMILES [H+]
- gamma-cyclodextrin (MNXM737988; chebi:495056), C48H80O40, charge 0, SMILES OC[C@H]1O[C@@H]2O[C@H]3[C@H](O)[C@@H](O)[C@@H](O[C@H]4[C@H](O)[C@@H](O)[C@@H](O[C@H]5[C@H](O)[C@@H](O)[C@@H](O[C@H]6[C@H](O)[C@@H](O)[C@@H](O[C@H]7[C@H](O)[C@@H](O)[C@@H](O[C@H]8[C@H](O)[C@@H](O)[C@@H](O[C@H]9[C@H](O)[C@@H](O)[C@@H](O[C@H]1[C@H](O)[C@H]2O)O[C@@H]9CO)O[C@@H]8CO)O[C@@H]7CO)O[C@@H]6CO)O[C@@H]5CO)O[C@@H]4CO)O[C@@H]3CO

The same reaction in each source database:
- ModelSEED rxn29585 (TRANS-RXNAVI-26524.ce.brachyexp.CPD-3783_CPD-3783): H+ [outside] + cyclooctaamylose [outside] = H+ [inside] + cyclooctaamylose [inside]
